Reaction: H(+) (MNXM1) + sulfate (MNXM58) + 17alpha-hydroxypregnenolone (MNXM730460) = 17Alpha-Hydroxypregnenolone Sulfate (MNXM734396) + H2O (WATER)
Mass and charge balanced.

The same reaction in each source database:
- BiGG: H+ + Sulfate + 17alpha-Hydroxypregnenolone = H2O H2O + 17Alpha-Hydroxypregnenolone Sulfate
- VMH: Water + 17alpha-hydroxypregnenolone sulfate => h + sulfate + 17alpha-hydroxypregnenolone
- VMH: Water + 17alpha-hydroxypregnenolone sulfate => h + 17alpha-hydroxypregnenolone + sulfate

Names: Steryl-Sulfatase

Source identifiers: BiGG RE1099C, VMH RE1099C, VMH RE1099G, VMH RE1099L, VMH RE1099R
MetaNetX MNXR162452
